Screening and identification of critical biomarkers in erectile dysfunction: evidence from bioinformatic analysis
Screening and identification of critical biomarkers in erectile dysfunction: evidence from bioinformatic analysis. Jialiang Hui, et al. PeerJ. 2020;8:e8653. PMC7050549, F3

(A) Protein digestion and absorption. (B) ECM-receptor interaction. (C) PI3K-Akt signaling pathway.
